LIMD1: pathway-derived functional interactions
Reactome functional interaction network. Organism: Homo sapiens.

LIMD1 acts on [catalysis, same complex, shared input] EPAS1, HIF1A, HIF3A, RPS27A, UBA52, UBB, UBC.
LIMD1 acts on [catalysis, shared input] UBE2D1, UBE2D2, UBE2D3.
LIMD1 is acted on by [catalysis] ADRM1, PSMA1, PSMA2, PSMA3, PSMA4, PSMA5, PSMA6, PSMA7, PSMB1, PSMB2, PSMB3, PSMB4, PSMB5, PSMB6, PSMB7, PSMC1, PSMC2, PSMC3, PSMC4, PSMC5, PSMC6, PSMD1, PSMD11, PSMD12, PSMD13, PSMD14, PSMD2, PSMD3, PSMD6, PSMD7, PSMD8, SEM1.
LIMD1 is functionally linked, without direction, to [same complex] CUL2, EGLN1, EGLN3, ELOB, ELOC, RBX1, VHL.